aspterric acid biosynthetic gene cluster (FunBGCs FBGC00774)

Organism: Penicillium brasilianum CGMCC 3.4402

Genes, in cluster order
- carB (536 aa, -): cytochrome P450 monooxygenase CarB
- carC (512 aa, -): cytochrome P450 monooxygenase CarC
- carA (405 aa, +): terpene synthase CarA
- carD (596 aa, -): dihydroxyacid dehydratase CarD

References: PMID 39264460